Organism: Homo sapiens
Source: UniProt tissue, tissue

Members (4):
- CYP26A1, HID1, ISL1, MEIS2

Category: Regions of the brain